RHEA:24148: glyceraldehyde-3-phosphate dehydrogenase (ferredoxin)

Enzyme classification: EC 1.2.7.6, glyceraldehyde-3-phosphate dehydrogenase (ferredoxin)
Equation: D-glyceraldehyde 3-phosphate + 2 oxidized [2Fe-2S]-[ferredoxin] + H2O = (2R)-3-phosphoglycerate + 2 reduced [2Fe-2S]-[ferredoxin] + 3 H(+)
Left side:
- D-glyceraldehyde 3-phosphate [D-glyceraldehyde 3-phosphate(2−)]: CHEBI:59776; formula C3H5O6P, charge -2; SMILES O=C[C@H](O)COP(=O)([O-])[O-]
- H2O [water]: CHEBI:15377; formula H2O, charge 0; SMILES O
- 2 x oxidized [2Fe-2S]-[ferredoxin]: GENERIC:10000; reactive part [2Fe-2S](2+) (CHEBI:33737)
Right side:
- (2R)-3-phosphoglycerate [3-phosphonato-D-glycerate(3−)]: CHEBI:58272; formula C3H4O7P, charge -3; SMILES O=C([O-])[C@H](O)COP(=O)([O-])[O-]
- 2 x reduced [2Fe-2S]-[ferredoxin]: GENERIC:10001; reactive part [2Fe-2S](1+) (CHEBI:33738)
- 3 x H(+) [hydron]: CHEBI:15378; formula H, charge 1; SMILES [H+]
Reaction SMILES (left to right): [H]C(=O)[C@H](O)COP(=O)([O-])[O-].S1[Fe+]S[Fe+]1.S1[Fe+]S[Fe+]1.[H]O[H]>>O=C([O-])[C@H](O)COP(=O)([O-])[O-].S1[Fe]S[Fe+]1.S1[Fe]S[Fe+]1.[H+].[H+].[H+]
Status: approved, chemically balanced.
Gene Ontology function: GO:0043797 glyceraldehyde-3-phosphate dehydrogenase (ferredoxin) activity
Cross-references: MetaCyc 1.2.7.6-RXN; KEGG R07159

Enzymes curated in Swiss-Prot (1 proteins, 1 organisms):
- Pyrococcus furiosus (strain ATCC 43587 / DSM 3638 / JCM 8422 / Vc1): gor, Glyceraldehyde-3-phosphate:ferredoxin oxidoreductase (Q8U3K2; experimental; PMID:11265456, PMID:7721730)

Literature: PMID:9774434, PMID:11265456, PMID:10580093, PMID:7721730
